Organism: Homo sapiens

Complexes listed under this subunit:
- ProstaglandinF2a_byPRXL2B: [this subunit] [CellChatDB, CellPhoneDB]

Subunit: PRXL2B